Effect of narcotics on ferroptosis-related molecular mechanisms and signalling pathways
The effect of narcotics on ferroptosis-related molecular mechanisms and signalling pathways. Xiaoqin Zeng, et al. Front Pharmacol. 2022;13:1020447. PMC9606818, F2

Molecular regulatory mechanism of ferroptosis. Ferroptosis is primarily initiated through two pathways: exogenous (transferrin dependent) pathways and endogenous (enzymatically regulated) pathways. The extrinsic pathway is initiated by cell membrane transporters such as cystine/glutamate transporter or by ferroportin, transferrin and lactoferrin activation. The endogenous pathway is activated by blocking intracellular antioxidant enzymes such as GPX4. The background color is from light to dark, with the light color representing exogenous pathways and the dark color representing endogenous pathways. TFR1, transferrin receptor 1; STEAP3, the six-transmembrane epithelial antigen of the prostate 3; NCOA4, nuclear receptor coactivator 4; DMT1, divalent metal transporter 1; ROS, reactive oxygen species; ACSL4, acyl-CoA synthetase long-chain family member 4; LPCAT3, lysophosphatidylcholine acyltransferase 3; ALOXs, arachidonic acid lipoxygenases; PUFA, polyunsaturated fatty acids; PUFA-CoA, polyunsaturated fatty acyl CoA; PL-PUFA, phospholipid-bound polyunsaturated fatty acids; PLOOH, phospholipid hydroperoxides; LPO, lipid peroxidation; Nrf2, nuclear factor erythroid 2-related factor 2; GLS, Glutaminase; γ-GSC, γ-glutamyl cysteinyl synthetase; γ Glu-Cys, γ glutamyl-cysteine; GSH, glutathione; GSS, glutathione synthetase; GSR, glutathione-disulfide reductase; GSSG, glutathione oxidized; GPX4, glutathione peroxidase 4; ACSL3, acyl-CoA synthetase long-chain family member 3; MUFA, monounsaturated fatty acids; MUFA-CoA, monounsaturated fatty acyl CoA; PL-MUFA, phospholipid-bound monounsaturated fatty acids; PPARα, peroxisome proliferator-activated receptor α; NADPH, nicotinamide adenine dinucleotide phosphate; NADP+, the oxidized form of NADPH; FSP-1, ferroptosis-suppressor-protein 1. “⊥” represents inhibition.

Text mining of the figure suggests these Homo sapiens genes: ACSL4, LPCAT3, STEAP3, NCOA4, SLC7A11, SLC3A2, GPX4, LPO, GLS, GSS, GSR, MDM2, PPARA
